Protein: Fosb (Fos B proto-oncogene, AP-1 transcription factor subunit)
Species: Mus musculus
Database: PhosphoSitePlus regulatory sites
Protein type: DNA-binding; Transcription factor
UniProt: P13346

Modified sites with a known effect (2):
- S27 phosphorylation: SAESQYLsSVDSFGS | function: protein stabilization | process: neural plasticity | PMID 19041372; 23467346
- T149 phosphorylation: PRRPREEtLTPEEEE | process: transcription, induced | PMID 25143625
